# Aqueous humor 
Organism: Homo sapiens
Source: Vesiclepedia, tissue

Members (159):
- 2, A1BG, A2M, ABCF1, ABI3BP, ACBD7, AFF3, AGT, AHSG, ALB, ALDH3A1, AMBP, ANKRD30A, APLP2, APOA1, APOE, APOH, APP, C1QTNF3, C1R, C1S, C3, C4B, C9, CASP5, CATSPERD, CCDC144A, CD63, CDH4, CDK19, CEP55, CFAP206, CFAP44, CFB, CFH, CHD7, CHI3L1, COL18A1, COL1A2, COL27A1, COL9A1, COL9A2, CP, CPEB1, CRYBA1, CRYBA4, CRYBB1, CRYBB2, CRYGD, CRYGS
- CTIF, CTNNA3, DCD, DKK3, DNAH14, DNAH2, DNAH6, DOCK2, DOK7, DPY19L1, DST, DTX3, DYSF, EFEMP1, EPM2AIP1, ERBB2, EXO1, FAM169A, FAP, FBLN1, FBN1, FCGBP, FGA, FGB, FGG, FN1, FZD9, GAPDH, GC, GLS, GPX3, GSN, GTPBP2, HPX, HSPA4, HSPG2, IFI27L2, IGFBP6, IGLL5, ITIH1, ITSN1, KATNAL1, KNG1, KRT1, KRT10, KRT12, KRT14, KRT15, KRT16, KRT17
- KRT2, KRT5, KRT75, KRT9, LGALS2, LGALS3BP, LONP1, LRP2, LTBP2, MAD1L1, METTL17, MYBL1, MYOC, NRP1, OPTC, ORM1, PAPLN, PARL, PC, PCOLCE, PDE8B, PGBD2, PHTF1, PID1, PIP4P2, PLG, PPP1R13B, PTCHD4, PTGDS, RBP3, RELN, RESF1, RUVBL1, RYR3, SCAND3, SERAC1, SERPINA1, SERPINA3, SERPINC1, SERPINF1, SERPING1, SIRT3, SLC22A11, SLC24A2, SPARCL1, SVEP1, TBX3, TF, TOR3A, TRPV2
- TSG101, TTBK2, UBR1, UBR5, UMPS, VAX1, VTN, WIF1, ZC3H14